Autophagy and Renal Fibrosis
Autophagy and Renal Fibrosis. Shan Liang, et al. Aging Dis. 2022 Jun;13(3):712-731. PMC9116923, F3

Nutrient dependent autophagy regulation. Nutrition-dependent autophagy regulation is mainly related to mammalian rapamycin target complex 1 (mTORC1), adenosine monophosphate-activated protein kinase (AMPK), and oxidized nicotinamide adenine dinucleotide-dependent histone deacetylase (Sirtuin1). mTOR is the major negative regulator of autophagy. mTOR signaling pathway was activated in nutrient abundance, while AMPK signaling pathway and Sirtuin1 signaling pathway were activated in nutrient deficiency. AMPK is phosphorylated and activated by several upstream kinases, including LKB1, calcium/calmodulin-dependent protein kinase (CAMKK) and mitogen-activated protein kinase 7 (TAK1). Once activated, on the one hand, AMPK can directly phosphorylate serine/threonine protein kinase ULK1 to promote autophagy and/or directly phosphorylate raptor (a scaffold protein used to recruit mTOR substrates) to mediate the binding of 14-3-3 (a cytosolic anchor protein) to inactivate mTOR, thereby indirectly activate autophagy. On the other hand, AMPK can phosphorylate TSC2 in the TSC1/TSC2 complex, disrupt the interaction between TSC1 and TSC2, thereby inhibiting mTORC1 and indirectly activating autophagy. Rheb is located downstream of the TSC1/TSC2 complex and upstream of mTOR and acts as an exciter of mTOR and is inhibited by the TSC1/TSC2 complex. However, in the PI3K/Akt signaling pathway activated by growth factors or cytokines, Akt acts to activate mTOR by inducing the phosphorylation of PRAS40 and mediating its binding to 14-3-3. Moreover, Akt can also inactive TSC2 or inhibit FoxO3 (a transcription factor that can positively regulate autophagy) to suppress autophagy. When starvation, Sirtuin1 and Sirtuin2 are activated due to increased NAD+. Sirtuin 1 can deacetylate forkhead box protein O1 (FoxO1) to promote autophagic flux and/or directly deacetylate several essential autophagy proteins such as ATG5, ATG7 and microtubule-associated protein 1 light chain 3 (LC3) to induce autophagy. In addition, FoxO1 is acetylated after separation from Sirtuin2, and the acetylated FoxO1 promotes autophagy by enhancing its interaction with ATG7.

Possible Homo sapiens genes, matched automatically to the figure's text: TNF, TSC2, TSC1, MTOR, GAL, ULK1, ATG12, BECN1, ULK2, BNIP3L, GABARAPL1, BNIP3, BCL2, ATG7
